Insecticides
Rattus norvegicus, Comparative Toxicogenomics Database, MeSH D007306

Insecticides results in increased expression of protein:
- Ccl5, Ifng, Il1b, Il2 (PMID 21616133)

Insecticides results in decreased expression of protein:
- Alb (PMID 21616133)

Interactions in context:
- [[Phytochemicals co-treated with Environmental Pollutants co-treated with Food Preservatives co-treated with Plasticizers co-treated with Sunscreening Agents co-treated with Insecticides co-treated with Fungicides, Industrial co-treated with Herbicides] affects the susceptibility to perfluoro-n-nonanoic acid] which results in decreased expression of BDNF protein (PMID 25588985)
- [perfluoro-n-nonanoic acid co-treated with [Phytochemicals co-treated with Environmental Pollutants co-treated with Food Preservatives co-treated with Plasticizers co-treated with Sunscreening Agents co-treated with Insecticides co-treated with Fungicides, Industrial co-treated with Herbicides]] results in increased expression of CYP19A1 mRNA (PMID 25588985)
- [perfluoro-n-nonanoic acid co-treated with [Phytochemicals co-treated with Environmental Pollutants co-treated with Food Preservatives co-treated with Plasticizers co-treated with Sunscreening Agents co-treated with Insecticides co-treated with Fungicides, Industrial co-treated with Herbicides]] results in decreased expression of FSHB protein (PMID 25588985)
- [perfluoro-n-nonanoic acid co-treated with [Phytochemicals co-treated with Environmental Pollutants co-treated with Food Preservatives co-treated with Plasticizers co-treated with Sunscreening Agents co-treated with Insecticides co-treated with Fungicides, Industrial co-treated with Herbicides]] results in decreased expression of HSD11B1 mRNA (PMID 25588985)
- [perfluoro-n-nonanoic acid co-treated with [Phytochemicals co-treated with Environmental Pollutants co-treated with Food Preservatives co-treated with Plasticizers co-treated with Sunscreening Agents co-treated with Insecticides co-treated with Fungicides, Industrial co-treated with Herbicides]] results in decreased expression of HSD17B3 mRNA (PMID 25588985)
- [perfluoro-n-nonanoic acid co-treated with [Phytochemicals co-treated with Environmental Pollutants co-treated with Food Preservatives co-treated with Plasticizers co-treated with Sunscreening Agents co-treated with Insecticides co-treated with Fungicides, Industrial co-treated with Herbicides]] results in decreased expression of LHB protein (PMID 25588985)
- [[Phytochemicals co-treated with Environmental Pollutants co-treated with Food Preservatives co-treated with Plasticizers co-treated with Sunscreening Agents co-treated with Insecticides co-treated with Fungicides, Industrial co-treated with Herbicides] affects the susceptibility to perfluoro-n-nonanoic acid] which results in decreased expression of POMC protein modified form (PMID 25588985)
- PON1 protein affects the metabolism of and results in decreased activity of Insecticides (PMID 16343727)
- [[Phytochemicals co-treated with Environmental Pollutants co-treated with Food Preservatives co-treated with Plasticizers co-treated with Sunscreening Agents co-treated with Insecticides co-treated with Fungicides, Industrial co-treated with Herbicides] affects the susceptibility to perfluoro-n-nonanoic acid] which results in decreased expression of PRL protein (PMID 25588985)
- [perfluoro-n-nonanoic acid co-treated with [Phytochemicals co-treated with Environmental Pollutants co-treated with Food Preservatives co-treated with Plasticizers co-treated with Sunscreening Agents co-treated with Insecticides co-treated with Fungicides, Industrial co-treated with Herbicides]] results in increased expression of SLC22A6 protein (PMID 25588985)
- [Phytochemicals co-treated with Environmental Pollutants co-treated with Food Preservatives co-treated with Plasticizers co-treated with Sunscreening Agents co-treated with Insecticides co-treated with Fungicides, Industrial co-treated with Herbicides] inhibits the reaction [perfluoro-n-nonanoic acid results in decreased expression of SLCO4C1 protein] (PMID 25588985)

Effects on cell and tissue processes:
- Insecticides affects cellular calcium ion homeostasis, in PC12 Cells (PMID 26187449)
- Insecticides results in increased negative regulation of voltage-gated calcium channel activity, in PC12 Cells (PMID 26187449)
